Complex: CDYL-complex
Species: Homo sapiens
Database: CORUM
Functions: nucleus; negative regulation of DNA-templated transcription; histone modifying activity
Cell line: HeLa cells
Purification: anti tag coimmunoprecipitation; cosedimentation through density gradient
Reference: PMID 19061646

Subunits (9):
- CDYL (chromodomain Y like): Chromodomain Y-like protein
- EHMT1 (euchromatic histone lysine methyltransferase 1): Histone-lysine N-methyltransferase EHMT1
- EHMT2 (euchromatic histone lysine methyltransferase 2): Histone-lysine N-methyltransferase EHMT2
- HDAC1 (histone deacetylase 1): Histone deacetylase 1
- HDAC2 (histone deacetylase 2): Histone deacetylase 2
- MIER1 (MIER1 transcriptional regulator): Mesoderm induction early response protein 1
- REST (RE1 silencing transcription factor): RE1-silencing transcription factor
- SETDB1 (SET domain bifurcated histone lysine methyltransferase 1): Histone-lysine N-methyltransferase SETDB1
- WIZ (WIZ zinc finger): Protein Wiz
